Reaction: H2O + D-Aspartyl-beta-hydroxamate <-> Hydroxylamine + D-Aspartate (SABIO-RK)
MetaNetX Reaction: MNXR130706